# CKMT1A
Organism: Homo sapiens

Complexes listed under this subunit:
1. CKMT1A x8 [PDB; PDB:1qk1, PDB:9b05, PDB:9b14, PDB:9b0u, PDB:9b0t, PDB:9b04, PDB:9b16]